Curated chemical-gene interactions, Comparative Toxicogenomics Database
Organism: Pelophylax ridibundus

Interactions in context:
- the compound inhibits the reaction [cobaltous chloride results in increased phosphorylation of HSPB1 protein] (PMID 17575032)
- the compound inhibits the reaction [cobaltous chloride results in increased phosphorylation of MAPKAPK2 protein] (PMID 17575032)

Compound: 6-hydroxy-2,5,7,8-tetramethylchroman-2-carboxylic acid (MeSH C010643)
